Pathway figure: Metabolic network of oryza sativa L
Paper: Time-resolved metabolomics reveals metabolic modulation in rice foliage. Shigeru Sato, et al. BMC Syst Biol. 2008;2:51-51. PMC2442833, F1
Possible Homo sapiens genes, matched automatically to the figure's text: GIP, CIT, MAL

Caption: Metabolic network of oryza sativa L. ssp. Japonica. Target metabolites and practical enzymatic reactions are shown. The number next to the line is the EC number. Colors indicate the ratio of metabolic levels in light and dark periods. Unidentified metabolites are gray and gray lines and EC numbers identify non-annotated enzymatic proteins. The red- and yellow shade show the glycolytic pathway and the TCA cycle respectively.
